MNXR163982: long-chain fatty acid adenylase/transferase FadD23

Reaction: hexadecanoate + a holo-[(hydroxy)phthioceranic acid synthase] + ATP = diphosphate + AMP + O-(S-hexadecanoylpantetheine-4'-phosphoryl)-L-serine residue
Mass and charge balanced.
Compounds:
- hexadecanoate (MNXM108; chebi:7896), C16H31O2, charge -1, SMILES CCCCCCCCCCCCCCCC(=O)[O-]
- a holo-[(hydroxy)phthioceranic acid synthase] (MNXM162786; metacycM:PKS2), C14H25N3O8PS*2, charge -1, SMILES [*]N[C@@H](COP(=O)([O-])OCC(C)(C)[C@@H](O)C(=O)NCCC(=O)NCCS)C([*])=O
- ATP (MNXM3; chebi:30616), C10H12N5O13P3, charge -4, SMILES NC1=NC=NC2=C1N=CN2[C@@H]1O[C@H](COP(=O)([O-])OP(=O)([O-])OP(=O)([O-])[O-])[C@@H](O)[C@H]1O
- diphosphate (MNXM11; chebi:33019), HO7P2, charge -3, SMILES [H]OP(=O)([O-])OP(=O)([O-])[O-]
- AMP (MNXM728294; chebi:456215), C10H12N5O7P, charge -2, SMILES NC1=NC=NC2=C1N=CN2[C@@H]1O[C@H](COP(=O)([O-])[O-])[C@@H](O)[C@H]1O
- O-(S-hexadecanoylpantetheine-4'-phosphoryl)-L-serine residue (MNXM728537; chebi:78483), C30H55N3O9PS*2, charge -1, SMILES [*]N[C@@H](COP(=O)([O-])OCC(C)(C)[C@@H](O)C(=O)NCCC(=O)NCCSC(=O)CCCCCCCCCCCCCCC)C([*])=O
EC numbers: 6.2.1.57 (long-chain fatty acid adenylase/transferase FadD23)

The same reaction in each source database:
- MetaCyc RXN-18541: ATP + palmitate + a holo-[(hydroxy)phthioceranic acid synthase] => AMP + diphosphate + a palmitoyl-[(hydroxy)phthioceranic acid synthase]
